Text mining of the figure suggests these Mus musculus genes: Ecs, tip, Usp18, Hif1a, Cldn5

Caption: The molecular mechanism by which AGAPIR potentiates angiogenesis via the USP18/HIF‐1α axis. Under decompression conditions, AGAPIR expression is upregulated and directly interacts with USP18 mRNA to enhance its transcriptional output. USP18, functioning as a deubiquitinase, stabilizes HIF‐1α by inhibiting its proteasomal degradation, leading to HIF‐1α accumulation. Elevated HIF‐1α activates hypoxia‐responsive pathways, including transcriptional upregulation of pro‐angiogenic factors, which drive endothelial cell migratory dynamics and proliferative expansion, culminating in neovascularization
Paper: AGAPIR: A Novel PIWI‐Interacting RNA Enhancing Post‐Decompression Angiogenesis in Degenerative Cervical Myelopathy. Yongheng Xie, et al. Adv Sci (Weinh). 2025 Nov;12(42). PMC12622476, F8
Pathway figure: Molecular mechanism by which AGAPIR potentiates angiogenesis via the USP18/HIF‐1A axis
